# PIF4 regulon

Organism: Arabidopsis thaliana
Source: AGRIS AtRegNet

Activated targets (2):
- FT (AT1G65480), PEBP (phosphatidylethanolamine-binding protein) family protein: direct, PMID 22437497
- NYE1 (AT4G22920), non-yellowing 1: direct, PMID 4261840

Repressed targets (2):
- GLK2 (AT5G44190), GOLDEN2-like 2: direct, PMID 4261840
- GPRI1 (AT2G20570), GBF's pro-rich region-interacting factor 1: direct, PMID 4261840

Regulator gene: AT2G43010, phytochrome interacting factor 4
